mycolyl-arabinogalactan-peptidoglycan complex biosynthesis (MetaCyc pathway; reactions matched in BKMS-react)

- UDP-glucosamine 4-epimerase (EC 5.1.3.16); UDP-glucose 4-epimerase (EC 5.1.3.2) [Homo sapiens GALE; Mus musculus Gale; Saccharomyces cerevisiae S288C GAL10; Escherichia coli K-12 galE; Arabidopsis thaliana UGE1, UGE2, UGE3, UGE4, UGE5; Bacillus subtilis subsp. subtilis str. 168 galE]; UDP-N-acetylglucosamine 4-epimerase (EC 5.1.3.7) [Homo sapiens GALE; Mus musculus Gale; Bacillus subtilis subsp. subtilis str. 168 galE]: UDP-alpha-D-glucose = UDP-alpha-D-galactose
   note: natural substrates
   ids: KEGG R00291; MetaCyc UDPGLUCEPIM-RXN; SABIO-RK 70,8974; BRENDA BR195
- UDP-galactopyranose mutase (EC 5.4.99.9) [Escherichia coli K-12 glf]: UDP-alpha-D-galactopyranose = UDP-alpha-D-galactofuranose
   note: natural substrates
   ids: KEGG R00505; MetaCyc GALPMUT-RXN; BRENDA BR256
- decaprenylphospho-beta-D-erythro-pentofuranosid-2-ulose 2-reductase (EC 1.1.1.333): trans,octacis-decaprenylphospho-beta-D-arabinofuranose + NAD+ = trans,octacis-decaprenylphospho-beta-D-erythro-pentofuranosid-2-ulose + NADH + H+
   note: natural substrates
   ids: MetaCyc RXN-11081; BRENDA BR50142
- no enzyme assigned: (Araf)3(Galf)30-Rha-GlcNAc-P-P-C50 + trans,octacis-decaprenylphospho-beta-D-arabinofuranose = (Araf)30(Galf)30-Rha-GlcNAc-P-P-C50 + trans,octacis-decaprenyl phosphate + H+
   note: natural substrates
   ids: MetaCyc RXN-11082
- galactan 5-O-arabinofuranosyltransferase (EC 2.4.2.46): [beta-D-Galf-(1->5)-beta-D-Galf-(1->6)]14-beta-D-Galf-(1rarr5)-beta-D-Galf-(1rarr4)-Rha-GlcNAc-P-P-C50 + trans,octacis-decaprenylphospho-beta-D-arabinofuranose = (Araf)3(Galf)30-Rha-GlcNAc-P-P-C50 + trans,octacis-decaprenyl phosphate + H+
   note: natural substrates
   ids: MetaCyc RXN-11091
- arabinofuranan 3-O-arabinosyltransferase (EC 2.4.2.47): (Araf)30(Galf)30-Rha-GlcNAc-P-P-C50 + trans,octacis-decaprenylphospho-beta-D-arabinofuranose = (Araf)36(Galf)30-Rha-GlcNAc-P-P-C50 + trans,octacis-decaprenyl phosphate + H+
   note: natural substrates
   ids: MetaCyc RXN-11092
- no enzyme assigned: (Araf)51(Galf)30-Rha-GlcNAc-P-P-C50 + trans,octacis-decaprenylphospho-beta-D-arabinofuranose = (Araf)63(Galf)30-Rha-GlcNAc-P-P-C50 + trans,octacis-decaprenyl phosphate + H+
   note: natural substrates
   ids: MetaCyc RXN-11093
- no enzyme assigned: (Araf)36(Galf)30-Rha-GlcNAc-P-P-C50 + trans,octacis-decaprenylphospho-beta-D-arabinofuranose = (Araf)48(Galf)30-Rha-GlcNAc-P-P-C50 + trans,octacis-decaprenyl phosphate + H+
   note: natural substrates
   ids: MetaCyc RXN-11094
- no enzyme assigned: (Araf)48(Galf)30-Rha-GlcNAc-P-P-C50 + trans,octacis-decaprenylphospho-beta-D-arabinofuranose = (Araf)51(Galf)30-Rha-GlcNAc-P-P-C50 + trans,octacis-decaprenyl phosphate + H+
   note: natural substrates
   ids: MetaCyc RXN-21427
- decaprenyl-phosphate phosphoribosyltransferase (EC 2.4.2.45): trans,octacis-decaprenyl phosphate + 5-phospho-alpha-D-ribose 1-diphosphate = trans,octacis-decaprenylphospho-beta-D-ribofuranose 5-phosphate + diphosphate
   note: natural substrates
   ids: MetaCyc RXN-11078; BRENDA BR50188
- UDP-N-acetylglucosamine-decaprenyl-phosphate N-acetylglucosaminephosphotransferase (EC 2.7.8.35): UDP-N-acetyl-alpha-D-glucosamine + trans,octacis-decaprenyl phosphate = UMP + N-acetyl-alpha-D-glucosaminyl-diphospho-trans,octacis-decaprenol
   note: natural substrates
   ids: MetaCyc RXN-6380; BRENDA BR50195
- N-acetylglucosaminyl-diphospho-decaprenol L-rhamnosyltransferase (EC 2.4.1.289): dTDP-6-deoxy-beta-L-mannose + N-acetyl-alpha-D-glucosaminyl-diphospho-trans,octacis-decaprenol = dTDP + alpha-L-rhamnopyranosyl-(1->3)-N-acetyl-alpha-D-glucosaminyl-diphospho-trans,octacis-decaprenol
   note: natural substrates
   ids: MetaCyc RXN-11070; BRENDA BR50289
-  (EC 2.4.1): alpha-L-rhamnopyranosyl-(1rarr3)-N-acetyl-alpha-D-glucosaminyl-diphospho-trans,octacis-decaprenol + UDP-alpha-D-galactofuranose = H+ + beta-D-galactofuranosyl-(1rarr4)-alpha-L-rhamnopyranosyl-(1rarr3)-N-acetyl-alpha-D-glucosaminyl-diphospho-trans,octacis-decaprenol + UDP
   note: Isolated from |FRAME: TAX-1773 Mycobacterium tuberculosis| and |FRAME: TAX-1772 M. smegmatis|, it has dual β-(1-4) and β-(1→5) transferase action. Involved in the formation of the cell wall in mycobacteria.; natural substrates
   ids: MetaCyc RXN-11072
-  (EC 2.3.1): mycobacterial arabinogalactan + alpha, alpha'-trehalose 6-alpha-mycolate = mycolyl-arabinogalactan-peptidoglycan complex + alpha,alpha-trehalose
   note: natural substrates, polymer
   ids: MetaCyc RXN1G-1633
-  (EC 2.4.1): beta-D-galactofuranosyl-(1rarr4)-alpha-L-rhamnopyranosyl-(1rarr3)-N-acetyl-alpha-D-glucosaminyl-diphospho-trans,octacis-decaprenol + UDP-alpha-D-galactofuranose = H+ + beta-D-galactofuranosyl-(1rarr5)-beta-D-galactofuranosyl-(1rarr4)-alpha-L-rhamnopyranosyl-(1rarr3)-N-acetyl-alpha-D-glucosaminyl-diphospho-trans,octacis-decaprenol + UDP
   note: Isolated from |FRAME: TAX-1773 Mycobacterium tuberculosis| and |FRAME: TAX-1772 M. smegmatis|, it has dual β-(1-4) and β-(1→5) transferase action. Involved in the formation of the cell wall in mycobacteria.; natural substrates
   ids: MetaCyc RXN-11075
- galactofuranosylgalactofuranosylrhamnosyl-N-acetylglucosaminyl-diphospho-decaprenol beta-1,5/1,6-galactofuranosyltransferase (EC 2.4.1.288): UDP-alpha-D-galactofuranose + beta-D-galactofuranosyl-(1rarr5)-beta-D-galactofuranosyl-(1rarr4)-alpha-L-rhamnopyranosyl-(1rarr3)-N-acetyl-alpha-D-glucosaminyl-diphospho-trans,octacis-decaprenol = UDP + [beta-D-Galf-(1->5)-beta-D-Galf-(1->6)]14-beta-D-Galf-(1rarr5)-beta-D-Galf-(1rarr4)-Rha-GlcNAc-P-P-C50 + H+
   note: natural substrates
   ids: MetaCyc RXN-11077
- no enzyme assigned: trans,octacis-decaprenylphospho-beta-D-ribofuranose 5-phosphate + H2O = trans,octacis-decaprenylphospho-beta-D-ribofuranose + phosphate
   note: natural substrates
   ids: MetaCyc RXN-11079
- decaprenylphospho-beta-D-ribofuranose 2-dehydrogenase (EC 1.1.98.3): trans,octacis-decaprenylphospho-beta-D-ribofuranose + FAD = trans,octacis-decaprenylphospho-beta-D-erythro-pentofuranosid-2-ulose + FADH2
   note: natural substrates
   ids: MetaCyc RXN-11080; BRENDA BR50145
Gene names in square brackets are Swiss-Prot proteins with that EC number.